RHEA:71279: L-leucine(out) + chloride(out) + 2 Na(+)(out) = L-leucine(in) + chloride(in) + 2 Na(+)(in)

Left side:
- L-leucine [L-leucine zwitterion] (outside): CHEBI:57427; formula C6H13NO2, charge 0; SMILES CC(C)C[C@H]([NH3+])C(=O)[O-]
- chloride (outside): CHEBI:17996; formula Cl, charge -1; SMILES [Cl-]
- 2 x Na(+) [sodium(1+)] (outside): CHEBI:29101; formula Na, charge 1; SMILES [Na+]
Right side:
- L-leucine [L-leucine zwitterion] (inside): CHEBI:57427; formula C6H13NO2, charge 0; SMILES CC(C)C[C@H]([NH3+])C(=O)[O-]
- chloride (inside): CHEBI:17996; formula Cl, charge -1; SMILES [Cl-]
- 2 x Na(+) [sodium(1+)] (inside): CHEBI:29101; formula Na, charge 1; SMILES [Na+]
Reaction SMILES (left to right): CC(C)C[C@H]([NH3+])C(=O)[O-].[Cl-].[Na+].[Na+]>>CC(C)C[C@H]([NH3+])C(=O)[O-].[Cl-].[Na+].[Na+]
Status: approved, transport across a membrane, chemically balanced.

Enzymes curated in Swiss-Prot (4 proteins, 3 organisms):
- Homo sapiens (Human): SLC6A14, Sodium- and chloride-dependent neutral and basic amino acid transporter B(0+) (Q9UN76; experimental; PMID:10446133, PMID:18599538)
- Mus musculus (Mouse): Slc6a18, Sodium-dependent neutral amino acid transporter B(0)AT3 (O88576; experimental; PMID:19478081, PMID:20377526); Slc6a14, Sodium- and chloride-dependent neutral and basic amino acid transporter B(0+) (Q9JMA9; by similarity)
- Rattus norvegicus (Rat): Slc6a18, Sodium-dependent neutral amino acid transporter B(0)AT3 (Q62687; by similarity)

Literature: PMID:21771784, PMID:10446133, PMID:11846403
